WAPAL: innate immunity interactions
Curated in InnateDB. Organism: Homo sapiens.

WAPAL interacts with ELAVL1 (physical association; WAPAL rna). anti bait coimmunoprecipitation, epithelial cell, cervical cancer cell line, PMID 19322201
WAPAL interacts with POLR2F (transcriptional regulation; WAPAL dna). chromatin immunoprecipitation assay, lymphocyte, Burkitt lymphoma cell line, PMID 23994473